L-methionine biosynthesis via de novo pathway in Parabacteroides distasonis (strain ATCC 8503 / DSM 20701 / CIP 104284 / JCM 5825 / NCTC 11152)

Class: Amino-acid biosynthesis

Sub-pathway: O-acetyl-L-homoserine from L-homoserine
Step 1 of 1: Homoserine O-acetyltransferase, gene metAA (BDI_1490), UniProt A6LC32, EC 2.3.1.31
  L-homoserine + acetyl-CoA = O-acetyl-L-homoserine + CoA [RHEA:13701] PMID:28581482
  Location: Cytoplasm
  Function: Transfers an acetyl group from acetyl-CoA to L-homoserine, forming acetyl-L-homoserine.
  Evidence for the pathway: by sequence model
